Candidate Homo sapiens genes, from OCR of the figure and alias matching: GAS6, PIK3CB, PIK3R6, EPO, PIK3R4, PIK3R3, PIK3CG, PIK3CD, PIK3CA, PIK3R5

Caption: (A) Gas6 released by erythroblasts in response to Epo interacts with Gas6R on the cell surface, leading to signaling for cell survival and possible cell proliferation, maturation, and differentiation, and enhances EpoR signaling by activating PI3K and its effector Akt in these cells (autocrine effect). In addition, Gas6 favors adhesion of erythroblasts to fibronectin via VLA4/α4β1 integrin activation. (B) Gas6 acts as a bridging molecule between senescent rbc and Gas6Rs, driving engulfment of the bound senescent rbc. (C) Interaction of Gas6 and Gas6Rs downregulates the release of erythroid-inhibitory factors from macrophages in the erythroblastic island.
Paper: Role of Gas6 in erythropoiesis and anemia in mice. Anne Angelillo-Scherrer, et al. J Clin Invest. 2008 Feb 1;118(2):583-596. PMC2176185, Figure 11
Pathway figure: Role of Gas6 in erythropoiesis and anemia in mice
